MNXR121472: reaction in the MetaNetX namespace

Reaction: methanesulfonate (MNXM1485) + an alkenyl-glucosinolate (MNXM735584) = an omega-(methylsulfinyl)alkyl-glucosinolate (MNXM163745) + O2 (MNXM735438)
Not balanced or not checked.
EC numbers: 1.14.11.M8

The same reaction in each source database:
- MetaCyc RXN-18180: an omega-(methylsulfinyl)alkyl-glucosinolate + dioxygen => an alkenyl-glucosinolate + methanesulfonate + H+
- ModelSEED rxn43585: O2 + omega-methylsulfinylalkylglucosinolate = H+ + methanesulfonate + alkenyl-glucosinolate
